A compound

## Properties
- Formula: C13H18N2O5S
- Exact mass: 314.0936
- Mol weight: 314.36

The compound described above: Epithienamycin A
KEGG compound C17372

## Cross-references
- PubChem: 96023725
- ChEBI: 81039
- KNApSAcK: C00018244
- NIKKAJI: J146.631C
